Pathway figure: Ras-cAMP/PKA Pathway in yeast and mammalian cells
Paper: Mitochondrial Biogenesis and Mitochondrial Reactive Oxygen Species (ROS): A Complex Relationship Regulated by the cAMP/PKA Signaling Pathway. Cyrielle Bouchez, et al. Cells. 2019 Apr;8(4):287. PMC6523352, Figure 4
Possible Homo sapiens genes, matched automatically to the figure's text: PRKACG, PRKAR2B, PRKACB, PRKACA, PRKAR1B, PRKAR2A, HRAS, PRKAR1A, KRAS, NMUR1, NRAS

Caption: The Ras-cAMP/PKA Pathway in yeast and mammalian cells. In yeast, adenylate cyclase can be activated by two systems: Grp1 or the RAS pathway. In mammalian cells, adenylate cyclase activity is controlled by GPCR. cAMP synthesized by the adenylate cyclase binds to PKA regulatory subunits leading to the activation of the PKA catalytic subunit thanks to its dissociation from its regulatory subunits.
